Pathway figure: Hmgcr in the Corpus Allatum Controls Sexual Dimorphism of Locomotor Activity and Body Size via the Insulin Pathway in Drosophila
Paper: Hmgcr in the Corpus Allatum Controls Sexual Dimorphism of Locomotor Activity and Body Size via the Insulin Pathway in Drosophila . Yesser Hadj Belgacem, et al. PLoS One. 2007;2(1):e187. PMC1779623, F8
Automatic matches of the figure's words to Drosophila melanogaster gene names (unchecked): par, fc, Pc, SREBP, Hmgcr
Automatic matches of the figure's words to Mus musculus gene names (unchecked): fc, pc, Hmgcr

Caption: We hypothesize that the two different populations of cells, the Insulin Producing Cells (IPCs) and the feminising cells (FCs), located in the pars intercerebralis control, by two distinct ways, the JH synthesis/release by the corpus allatum. The informative way (in yellow), which could be feminised, might control the level or the timing of the JH release, while the permissive way (in green) might control or allow the presence of the molecular machinery, as the transcription of the HMGCR, to promote the JH synthesis. In magnification: in the corpus allatum, insulin binds to its receptor (InR), which activates SREBP. In turn, SREBP regulates the transcription of hmgcr gene.
